Pathway figure: Network modeling of TGFB signaling in hepatocellular carcinoma epithelial-to-mesenchymal transition reveals joint Sonic hedgehog and Wnt pathway activation
Paper: Network modeling of TGFβ signaling in hepatocellular carcinoma epithelial-to-mesenchymal transition reveals joint Sonic hedgehog and Wnt pathway activation. Steven Nathaniel Steinway, et al. Cancer Res. ;74(21):5963-5977. PMC4851164, F3
Automatic matches of the figure's words to Homo sapiens gene names (unchecked): SHH, HGF, IGF1, EGF, FGR, IGF1R, EGFR, SMO, CD44, SRC, FUS, GRB2, GSK3B, CHD1L, SUFU, ILK, CDC42, AXIN2, PAK1, HEY1, EGR1, SNAI2, SNAI1, TWIST1, FOXC2, ZEB1, CDH1, ZEB2

Caption: Nodes represent molecular entities (proteins, small molecules, mRNAs) and edges represent activating and inhibitory relationships between nodes. Upstream signals (black text, dark gray fill) regulate transcriptional regulators (black text, light gray fill) through signal transduction pathways, which all converge on the regulation of E-cadherin. The output of the network, “EMT”, is indicated by a symbol with black background and white text. The full names of the nodes are indicated in . References for each edge in the network are indicated in . The Boolean rules describing the dynamic EMT network model are given in .
